ModelSEED biochemistry: compounds

isomaltopentaose (cpd46265): formula C30H52O26, charge 0, mass 828.725; SMILES OC[C@H]1O[C@H](OC[C@H]2O[C@H](OC[C@H]3O[C@H](OC[C@H]4O[C@H](OC[C@H]5OC(O)[C@H](O)[C@@H](O)[C@@H]5O)[C@H](O)[C@@H](O)[C@@H]4O)[C@H](O)[C@@H](O)[C@@H]3O)[C@H](O)[C@@H](O)[C@@H]2O)[C@H](O)[C@@H](O)[C@@H]1O; InChIKey JKJNEIZIUZSCIE-DQEKYIGCSA-N; MetaCyc CPD-25736
isomaltononaose (cpd46266): formula C54H92O46, charge 0, mass 1477.293; SMILES OC[C@H]1O[C@H](OC[C@H]2O[C@H](OC[C@H]3O[C@H](OC[C@H]4O[C@H](OC[C@H]5O[C@H](OC[C@H]6O[C@H](OC[C@H]7O[C@H](OC[C@H]8O[C@H](OC[C@H]9OC(O)[C@H](O)[C@@H](O)[C@@H]9O)[C@H](O)[C@@H](O)[C@@H]8O)[C@H](O)[C@@H](O)[C@@H]7O)[C@H](O)[C@@H](O)[C@@H]6O)[C@H](O)[C@@H](O)[C@@H]5O)[C@H](O)[C@@H](O)[C@@H]4O)[C@H](O)[C@@H](O)[C@@H]3O)[C@H](O)[C@@H](O)[C@@H]2O)[C@H](O)[C@@H](O)[C@@H]1O; InChIKey XFGJJLNMORAFJH-YKSNCJICSA-N; MetaCyc CPD-25740
isomaltohexaose (cpd46267): formula C36H62O31, charge 0, mass 990.867; SMILES OC[C@H]1O[C@H](OC[C@H]2O[C@H](OC[C@H]3O[C@H](OC[C@H]4O[C@H](OC[C@H]5O[C@H](OC[C@H]6OC(O)[C@H](O)[C@@H](O)[C@@H]6O)[C@H](O)[C@@H](O)[C@@H]5O)[C@H](O)[C@@H](O)[C@@H]4O)[C@H](O)[C@@H](O)[C@@H]3O)[C@H](O)[C@@H](O)[C@@H]2O)[C@H](O)[C@@H](O)[C@@H]1O; InChIKey AXXZJMXWWIQXLN-HDCSNSQDSA-N; MetaCyc CPD-25737
1-carboxymalonamate (cpd46268): formula C4H3NO5, charge -2, mass 145.071; SMILES O=C([O-])CC(=O)NC(=O)[O-]; InChIKey APFICGNCZDQSFS-UHFFFAOYSA-L; MetaCyc CPD-21689; reaction: H2O + Malonuric acid <=> NH3 + 1-carboxymalonamate (rxn58376)
myxochelin N2 (cpd46269): formula C19H23N3O5, charge 0, mass 373.408; SMILES O=C(NCCCC[C@@H](CO)NC(=O)c1cccc(O)c1O)c1cccnc1; InChIKey JIOFFOHRDKKVHR-AWEZNQCLSA-N; MetaCyc CPD-25919
myxochelin O (cpd46270): formula C13H17N3O3, charge 0, mass 263.296; SMILES O=C1N[C@@H](CCCCNC(=O)c2cccnc2)CO1; InChIKey DEJXNEHSTOCMNC-NSHDSACASA-N; MetaCyc CPD-25920
myxochelin N1 (cpd46271): formula C19H23N3O5, charge 0, mass 373.408; SMILES O=C(N[C@H](CO)CCCCNC(=O)c1cccc(O)c1O)c1cccnc1; InChIKey XTWYBRSBORTKPF-AWEZNQCLSA-N; MetaCyc CPD-25917
myxochelin N3 (cpd46272): formula C18H22N4O3, charge 0, mass 342.397; SMILES O=C(NCCCC[C@@H](CO)NC(=O)c1cccnc1)c1cccnc1; InChIKey REYFHXQKMLBRBN-INIZCTEOSA-N; synonyms myxochelin N; MetaCyc CPD-25918
lipid Y (E. coli) (cpd46273): formula C50H94NO13P, charge -2, mass 948.265; SMILES CCCCCCCCCCCCCCCC(=O)O[C@H](CCCCCCCCCCC)CC(=O)N[C@H]1[C@@H](OP(=O)([O-])[O-])O[C@H](CO)[C@@H](O)[C@@H]1OC(=O)C[C@H](O)CCCCCCCCCCC; InChIKey DTLGGSIACOCTBL-NWHLJVKFSA-L; synonyms palmitoylated lipid X; MetaCyc CPD-22539
N1-pseudouridine (cpd46274): formula C10H14N2O6, charge 0, mass 258.23; SMILES Cn1cc([C@@H]2O[C@H](CO)[C@@H](O)[C@H]2O)c(=O)[nH]c1=O; InChIKey UVBYMVOUBXYSFV-XUTVFYLZSA-N; MetaCyc CPD-25378
sodium phosphite (cpd46275): MetaCyc CPD-22973
cobalt sulfate (cpd46276): MetaCyc CPD-22932
N1-methyl-N3-[(3S)-aminocarboxypropyl]-pseudouridine (cpd46277): formula C15H26N3O8, charge 1, mass 375.378; SMILES CC(=O)[C@@H]([NH3+])CCn1c(=O)c([C@@H]2O[C@H](CO)[C@@H](O)[C@H]2O)cn(C)c1=O.O; InChIKey HXPQNNVGDFJUHP-SWCUWLKQSA-O; MetaCyc CPD-25379
ferrocenium hexafluorophosphate (cpd46278): MetaCyc CPD-21745
beta-D-xylosyl-(1->3)-beta-D-xylosyl-(1->4)-beta-D-xylosyl-(1->4)-D-xylose (cpd46279): formula C20H34O17, charge 0, mass 546.478; SMILES OC1OC[C@@H](O[C@@H]2OC[C@@H](O[C@@H]3OC[C@@H](O)[C@H](O[C@@H]4OC[C@@H](O)[C@H](O)[C@H]4O)[C@H]3O)[C@H](O)[C@H]2O)[C@H](O)[C@H]1O; InChIKey WNDDTGZOCQCUAH-GLCZYGDYSA-N; MetaCyc CPD-25627
potassium hydroxide (cpd46280): MetaCyc CPD-22929
beta-D-xylosyl-(1->4)-beta-D-xylosyl-(1->3)-beta-D-xylosyl-(1->4)-D-xylose (cpd46281): formula C20H34O17, charge 0, mass 546.478; SMILES OC1OC[C@@H](O[C@@H]2OC[C@@H](O)[C@H](O[C@@H]3OC[C@@H](O[C@@H]4OC[C@@H](O)[C@H](O)[C@H]4O)[C@H](O)[C@H]3O)[C@H]2O)[C@H](O)[C@H]1O; InChIKey RZTBEFOUELDNFP-GLCZYGDYSA-N; MetaCyc CPD-25629; reaction: H2O + a mix-linked (1->3/1->4)-beta-D-xylan <=> beta-D-xylosyl-(1->4)-beta-D-xylosyl-(1->3)-beta-D-xylosyl-(1->4)-D-xylose (rxn57483)
sodium sulfide (cpd46282): MetaCyc CPD-22955
ethidium bromide (cpd46283): formula C21H20BrN3, mass 337.399; MetaCyc CPD-22916
sodium iodide (cpd46284): MetaCyc CPD-22949
beta-D-xylosyl-(1->3)-beta-D-xylosyl-(1->4)-D-xylose (cpd46285): formula C15H26O13, charge 0, mass 414.363; SMILES OC1OC[C@@H](O[C@@H]2OC[C@@H](O)[C@H](O[C@@H]3OC[C@@H](O)[C@H](O)[C@H]3O)[C@H]2O)[C@H](O)[C@H]1O; InChIKey QIBJLUWGMJRJEQ-QABWTVKWSA-N; MetaCyc CPD-25625; reaction: H2O + a mix-linked (1->3/1->4)-beta-D-xylan <=> beta-D-xylosyl-(1->3)-beta-D-xylosyl-(1->4)-D-xylose (rxn60173)
3'-sialyllactose (cpd46286): formula C23H38NO19, charge -1, mass 632.548; SMILES CC(=O)N[C@H]1[C@H]([C@H](O)[C@H](O)CO)OC(O[C@H]2[C@@H](O)[C@@H](CO)O[C@@H](O[C@H]3[C@H](O)[C@@H](O)C(O)O[C@@H]3CO)[C@@H]2O)(C(=O)[O-])C[C@@H]1O; InChIKey CILYIEBUXJIHCO-BNUYLMRTSA-M; synonyms N-acetyl-alpha-neuraminyl-(2->3)-beta-D-galactosyl-(1->4)-D-glucose; alpha-Neup5Gc-(2->3)-beta-D-Galp-(1->4)-D-Glcp; MetaCyc CPD-24470; reaction: H2O + 3'-sialyllactose => LACT + Neu5Ac (rxn59914)
beta-(1->2)-glucotriose (cpd46287): formula C18H32O16, charge 0, mass 504.441; SMILES OC[C@H]1O[C@@H](O[C@H]2[C@H](O[C@H]3C(O)O[C@H](CO)[C@@H](O)[C@@H]3O)O[C@H](CO)[C@@H](O)[C@@H]2O)[C@H](O)[C@@H](O)[C@@H]1O; InChIKey UQBIAGWOJDEOMN-FYHZSNTMSA-N; synonyms beta-D-glucopyranosyl-(1->2)-beta-D-glucopyranosyl-(1->2)-D-glucopyranose; MetaCyc CPD-22683; reaction: H2O + beta-(1->2)-glucopentaose <=> Sophorose + beta-(1->2)-glucotriose (rxn57955)
beta-D-xylosyl-(1->4)-[alpha-L-arabinosyl-(1->3)]-beta-D-xylosyl-(1->4)-D-xylose (cpd46288): formula C20H34O17, charge 0, mass 546.478; SMILES OC[C@@H]1O[C@@H](O[C@@H]2[C@@H](O)[C@H](O[C@@H]3COC(O)[C@H](O)[C@H]3O)OC[C@H]2O[C@@H]2OC[C@@H](O)[C@H](O)[C@H]2O)[C@H](O)[C@H]1O; InChIKey NZDJRCIXXFUZID-YSJCTKIVSA-N; synonyms XA3X; MetaCyc CPD-25630; reaction: H2O + Arabinoxylan <=> beta-D-xylosyl-(1->4)-[alpha-L-arabinosyl-(1->3)]-beta-D-xylosyl-(1->4)-D-xylose (rxn59309)
Escherichia coli serotype O:8 O antigen repeat unit (cpd46289): formula C18H32O16, charge 0, mass 504.441; SMILES OC[C@H]1O[C@@H](O[C@@H]2[C@@H](O[C@H]3[C@@H](O)[C@H](O)[C@@H](CO)O[C@@H]3O)O[C@H](CO)[C@@H](O)[C@@H]2O)[C@@H](O)[C@@H](O)[C@@H]1O; InChIKey UQBIAGWOJDEOMN-XNRWUJQLSA-N; synonyms beta-D-Man-(1->2)-alpha-D-Man-(1->2)-alpha-D-Man; beta-D-mannosyl-(1->2)-alpha-D-mannosyl-(1->2)-alpha-D-mannose; MetaCyc CPD-24287
sodium borate (cpd46290): MetaCyc CPD-22941
alpha-L-arabinosyl-(1->2)-beta-D-xylosyl-(1->4)-D-xylose (cpd46291): formula C15H26O13, charge 0, mass 414.363; SMILES OC[C@@H]1O[C@@H](O[C@H]2[C@H](O[C@@H]3COC(O)[C@H](O)[C@H]3O)OC[C@@H](O)[C@@H]2O)[C@H](O)[C@H]1O; InChIKey CHXXNOXMLZFYMC-MDQZYDKASA-N; synonyms A2X; MetaCyc CPD-25624; reaction: H2O + Arabinoxylan <=> alpha-L-arabinosyl-(1->2)-beta-D-xylosyl-(1->4)-D-xylose (rxn60488)
6'-sialyllactose (cpd46292): formula C23H38NO19, charge -1, mass 632.548; SMILES CC([O-])=N[C@H]1[C@H]([C@H](O)[C@H](O)CO)O[C@@](OC[C@H]2O[C@@H](O[C@H]3[C@H](O)[C@@H](O)[C@H](O)O[C@@H]3CO)[C@H](O)[C@@H](O)[C@H]2O)(C(=O)O)C[C@@H]1O; InChIKey TYALNJQZQRNQNQ-JLYOMPFMSA-M; synonyms alpha-Neup5Gc-(2->6)-beta-D-Galp-(1->4)-beta-D-Glcp; MetaCyc CPD-24469; reaction: H2O + 6'-sialyllactose => LACT + Neu5Ac (rxn60478)
beta-Gal-(1->6)-beta-Gal-(1->6)-Gal (cpd46293): formula C18H32O16, charge 0, mass 504.441; SMILES OC[C@H]1O[C@@H](OC[C@H]2O[C@@H](OC[C@H]3OC(O)[C@H](O)[C@@H](O)[C@H]3O)[C@H](O)[C@@H](O)[C@H]2O)[C@H](O)[C@@H](O)[C@H]1O; InChIKey FBJQEBRMDXPWNX-UNBMNRDZSA-N; MetaCyc CPD-22682; reaction: H2O + beta-Gal-(1->6)-beta-Gal-(1->6)-Gal <=> Galactose + (1,6)-beta-galactobiose (rxn60630)
dibenziodolium chloride (cpd46294): formula C12H8ClI, mass 314.553; synonyms DPI; diphenyleneiodonium chloride; MetaCyc CPD-23696
sodium selenate (cpd46295): MetaCyc CPD-22936
potassium aluminium sulfate (cpd46296): MetaCyc CPD-22882
sodium metasilicate (cpd46297): synonyms sodium polysilicate; sodium sesquisilicate; sodium silicate; sodium silicate glass; sodium siliconate; MetaCyc CPD-22966
sodium hydroxide (cpd46298): MetaCyc CPD-22930
nickel(II) ammonium sulfate (cpd46299): MetaCyc CPD-22956
calcium carbonate (cpd46300): MetaCyc CPD-22926
sodium ammonium phosphate (cpd46301): MetaCyc CPD-22952
diammonium citrate (cpd46302): synonyms 2-hydroxy-1,2,3-propanetricarboxylic acid, diammonium salt; ammonium citrate dibasic; ammonium hydrogen citrate; ammonium monohydrogen citrate; ammonium monohydrogencitrate; citric acid diammonium salt; diammonium hydrogen citrate; dibasic ammonium citrate; MetaCyc CPD-22905
aluminium potassium sulfate dodecahydrate (cpd46303): MetaCyc CPD-24838
cobalt nitrate (cpd46304): MetaCyc CPD-22943
aluminum potassium sulfate (cpd46305): MetaCyc CPD-22938
disodium selenite (cpd46306): synonyms sodium selenite; MetaCyc CPD-22884
beta-D-altrofuranose (cpd46307): formula C6H12O6, charge 0, mass 180.157; SMILES OC[C@@H](O)[C@H]1O[C@H](O)[C@@H](O)[C@@H]1O; InChIKey AVVWPBAENSWJCB-PHYPRBDBSA-N; MetaCyc CPD-24986
alpha-D-altrofuranose (cpd46308): formula C6H12O6, charge 0, mass 180.157; SMILES OC[C@@H](O)[C@H]1O[C@@H](O)[C@@H](O)[C@@H]1O; InChIKey AVVWPBAENSWJCB-FPRJBGLDSA-N; MetaCyc CPD-24985
aldehydo-L-altrose (cpd46309): formula C6H12O6, charge 0, mass 180.157; SMILES O=C[C@H](O)[C@@H](O)[C@@H](O)[C@@H](O)CO; InChIKey GZCGUPFRVQAUEE-AZGQCCRYSA-N; MetaCyc CPD-24980
alpha-D-talofuranoses (cpd46310): formula C6H12O6, charge 0, mass 180.157; SMILES OC[C@@H](O)[C@@H]1O[C@H](O)[C@@H](O)[C@H]1O; InChIKey AVVWPBAENSWJCB-PQMKYFCFSA-N; MetaCyc CPD-25014
beta-D-talofuranoses (cpd46311): formula C6H12O6, charge 0, mass 180.157; SMILES OC[C@@H](O)[C@@H]1O[C@@H](O)[C@@H](O)[C@H]1O; InChIKey AVVWPBAENSWJCB-RWOPYEJCSA-N; MetaCyc CPD-25015
aldehydo-L-talose (cpd46312): formula C6H12O6, charge 0, mass 180.157; SMILES O=C[C@H](O)[C@H](O)[C@H](O)[C@@H](O)CO; InChIKey GZCGUPFRVQAUEE-OMMKOOBNSA-N; MetaCyc CPD-25016
calcium sulfate (cpd46313): MetaCyc CPD-22931
aldehydo-L-allose (cpd46314): formula C6H12O6, charge 0, mass 180.157; SMILES O=C[C@@H](O)[C@@H](O)[C@@H](O)[C@@H](O)CO; InChIKey GZCGUPFRVQAUEE-MOJAZDJTSA-N; MetaCyc CPD-24977
strontium chloride (cpd46315): MetaCyc CPD-22957
potassium nitrate (cpd46316): MetaCyc CPD-22928
ferrous ammonium sulfate hexahydrate (cpd46317): synonyms FAS; Mohr's salt; ammonium ferrous sulfate hexahydrate; ammonium iron(II) sulfate hexahydrate; ferrous ammonium sulfate; iron ammonium sulfate hydrate; MetaCyc CPD-22910
6-azauracil (cpd46318): formula C3H3N3O2, charge 0, mass 113.076; SMILES O=c1cn[nH]c(=O)[nH]1; InChIKey SSPYSWLZOPCOLO-UHFFFAOYSA-N; synonyms 1,2,4-triazine-3,5(2H,4H)-dione; 1,2,4-triazine-3,5-diol; MetaCyc CPD-22493
iron(III) nitrate (cpd46319): synonyms Ferric nitrate; MetaCyc CPD-22944
potassium iodide (cpd46320): synonyms KI; kaliumiodid; MetaCyc CPD-22903
chromium(III) chloride (cpd46321): MetaCyc CPD-22940
sodium tungstate dihydrate (cpd46322): synonyms Na2WO4.2H2O; sodium orthotungstate dihydrate; sodium tungstate(VI) dihydrate; tungstic acid, sodium salt, dihydrate; MetaCyc CPD-22885
Escherichia coli serotype O:157 O antigen repeat unit (cpd46323): formula C28H48N2O19, charge 0, mass 716.689; SMILES CC(=O)N[C@@H]1[C@@H](O[C@@H]2O[C@H](CO)[C@@H](O[C@@H]3O[C@@H](C)[C@@H](O)[C@@H](O[C@H]4O[C@H](C)[C@@H](NC(C)=O)[C@H](O)[C@@H]4O)[C@@H]3O)[C@H](O)[C@H]2O)[C@@H](O)[C@@H](CO)O[C@@H]1O; InChIKey MFBJHNNJXQIUBV-NDFDVAPRSA-N; synonyms 4-acetamido-4-deoxy-alpha-D-rhamnopyranosyl-(1->3)-alpha-L-fucopyranosyl-(1->4)-beta-D-glucopyranosyl-(1->3)-N-acetyl-alpha-D-galactosamine; alpha-D-PerNAc-(1->3)-alpha-L-Fuc-(1->4)-beta-D-Glc-(1->3)-alpha-D-GalNAc; alpha-D-Rha4NAc-(1->3)-alpha-L-Fuc-(1->4)-beta-D-Glc-(1->3)-alpha-D-GalNAc; MetaCyc CPD-23724